# lipid scramblase CLPTM1L
KEGG ortholog K28804
Symbol: CLPTM1L

Genes in model organisms
- Homo sapiens (human): CLPTM1L
- Drosophila melanogaster (fruit fly): CG4332
- Rattus norvegicus (rat): Clptm1l
